Possible Homo sapiens genes, matched automatically to the figure's text: TGFB1, TGFB2, FASLG, TNF, TGFB3, TNFRSF1A, TGFBR1, TGFBR2, FAS, TRADD, TRAF2, DAXX, MAP4K1, MAP3K5, PPM1A, MAP2K4, MAP2K7, MAP2K6, MAP2K3, DUSP1, DUSP5, DUSP4, DUSP6, HSPA1L, HSPA2, HSPA8, DUSP3, PTPN5, PTPRR, PTPN7, MAPKAPK2, CDC25B, MAPKAPK3, RPS6KA5, RPS6KA4, NFATC1, JUN, ELK4, DDIT3, MEF2C, ATF2, MAX, NFATC3, ELK1, HSPB1, TP53, MAP4K4, MAP4K3, MAP3K1, MAP3K11

Caption: Modified KEGG map of the JNK and p38 MAP kinase signaling pathway showing transcriptional changes. Rectangles represent key genes within the pathway. Coloration in the left half and right half of each rectangle indicates the log2FC in gene expression following CCI versus naïve for male (left) and female (right). Only gene expression changes with an FDR < 0.05 are shown. Red shades indicated increased gene expression after CCI compared with naïve and blue shades indicated decreased gene expression as shown on the color key. Green frames identify genes that show differential gene expression between female and male DRGs with an FDR < 0.05. DRG dorsal root ganglion, CCI chronic constriction injury, FDR false discovery rate, FC fold change
Paper: Sex differences in gene regulation in the dorsal root ganglion after nerve injury. Kimberly E. Stephens, et al. BMC Genomics. 2019;20:147. PMC6381758, F7
Pathway figure: Modified KEGG map of the JNK and p38 MAP kinase signaling pathway showing transcriptional changes
